Pathway figure: Schematic representation of gene silencing by siRNAs
Paper: Releasing the Immune System Brakes Using siRNAs Enhances Cancer Immunotherapy. Mouldy Sioud. Cancers (Basel). 2019 Feb;11(2):176. PMC6406640, F3
Automatic matches of the figure's words to Homo sapiens gene names (unchecked): DROSHA, AGO4, AGO2, AGO3
Automatic matches of the figure's words to Mus musculus gene names (unchecked): Drosha, nt, Ago4, Ago2, Ago3

Caption: Schematic representation of gene silencing by siRNAs. Synthetic siRNAs are directly loaded into a multi-protein complex termed RNA-induced silencing complex (RISC) where the sense strand with high 5’-end stability is cleaved by the nuclease Argonaute 2 (Ago-2), resulting in strand separation. Subsequently, the RISC containing the antisense strand binds to complementary mRNA sequences. Gene silencing is a result of nucleolytic degradation of the targeted mRNA by Argonaute 2, a RNase H enzyme. Cleaved mRNA molecules are rapidly degraded by cellular nucleases. Following dissociation, the RISC is able to recycle and cleave additional mRNA molecules. Unlike chemically made siRNAs, hairpin RNAs (siRNAs) produced from plasmid vectors in cell nucleus are processed by Dicer in the cytoplasm before entering the RNAi pathway. Normally, hairpin RNAs and microRNAs are processed in the nucleus by the endonuclease Drosha prior to export to the cytoplasm by exportin 5. TRBP: TAR RNA-binding protein.
